Organism: Pseudomonas aeruginosa PAO1
Source: PAMDB

Proteins
2-dehydro-3-deoxyphosphooctonate aldolase (kdsA, PA3636); 3-deoxy-manno-octulosonate cytidylyltransferase (kdsB, PA2979)

Metabolites
CTP; CMP-3-deoxy-D-manno-octulosonate; diphosphate; 3-deoxy-D-manno-octulosonate; phosphoenolpyruvate; H2O; D-arabinose+5-phosphate; 3-deoxy-D-manno-octulosonate+8-phosphate; phosphate

Pathway: CMP-KDO biosynthesis II (from D-arabinose 5-phosphate) (PWY-5111)